Organism: Pectobacterium atrosepticum (strain SCRI 1043 / ATCC BAA-672) (Erwinia carotovora subsp. atroseptica)

Sub-pathway: L-isoleucine from 2-oxobutanoate
Step 2 of 4: Ketol-acid reductoisomerase (NADP(+)), gene ilvC (ECA4221), UniProt Q6CZD1, EC 1.1.1.86
  (2R)-2,3-dihydroxy-3-methylbutanoate + NADP(+) = (2S)-2-acetolactate + NADPH + H(+) [RHEA:22068]
  (2R,3R)-2,3-dihydroxy-3-methylpentanoate + NADP(+) = (S)-2-ethyl-2-hydroxy-3-oxobutanoate + NADPH + H(+) [RHEA:13493]
  Cofactors: Mg(2+)
  Evidence for the pathway: by sequence model
Step 3 of 4: Dihydroxy-acid dehydratase, gene ilvD (ECA4226), UniProt Q6CZC7, EC 4.2.1.9
  (2R)-2,3-dihydroxy-3-methylbutanoate => 3-methyl-2-oxobutanoate + H2O [RHEA:24809]
  (2R,3R)-2,3-dihydroxy-3-methylpentanoate => (S)-3-methyl-2-oxopentanoate + H2O [RHEA:27694]
  Cofactors: [2Fe-2S] cluster, Mg(2+)
  Function: Functions in the biosynthesis of branched-chain amino acids. Catalyzes the dehydration of (2R,3R)-2,3-dihydroxy-3-methylpentanoate (2,3-dihydroxy-3-methylvalerate) into 2-oxo-3-methylpentanoate (2-oxo-3-methylvalerate) and of (2R)-2,3-dihydroxy-3-methylbutanoate (2,3-dihydroxyisovalerate) into 2-oxo-3-methylbutanoate (2-oxoisovalerate), the penultimate precursor to L-isoleucine and L-valine, respectively.
  Evidence for the pathway: by sequence model

Pathway: L-isoleucine biosynthesis (amino-acid biosynthesis) in Pectobacterium atrosepticum (strain SCRI 1043 / ATCC BAA-672) (Erwinia carotovora subsp. atroseptica).
